KEGG Pathway Map ()
A Qualitative and Quantitative Proteomic Study of Human Microdialysate and the Cutaneous Response to Injury. Carolyn Gill, et al. AAPS J. 2011 Jun;13(2):309-317. PMC3085710, F4

KEGG Pathway Map (). Complement and Coagulation Cascade identified as significantly enriched using DAVID software. Proteins identified in dialysate material highlighted in bold; A2M alpha-2-macroglobulin, PLG plasminogen, BF complement factor B, IF complement factor I, C3 complement component C3, SerpinC1 (antithrombin) and SerpinG1 (complement component 1 inhibitor)

Candidate Homo sapiens genes, from OCR of the figure and alias matching: F2R, TFPI, SERPIND1, F3, CPB2, F7, F10, F2, F5, F11, F9, F8, THBD, SERPINC1, A2M, PROC, SERPINE1, PROS1, SERPINA1, PLAT, PLAUR, PLAU, F12, PLG, KLKB1, SERPINF2, CD59, C3, C6, C7, C9, C4B, MASP1, MASP2, C2, C4A, C3AR1, SERPING1, CR2, CR1
